Flow chart ICP
Patient and Health Care Professional Perspectives: A Case Study of the Lung Cancer Integrated Care Pathway. Francesca Bravi, et al. Int J Integr Care. 2018 Oct-Dec;18(4):7. PMC6234416, F1
